TAF6 (TAF6 RNA polymerase II, TATA box binding protein (TBP)-associated factor, 80kDa)
Signalling relations curated in SPIKE. Organism: Homo sapiens.

- Interacts with: TAF9 (IP) [PMID 16713569]; SNORD12C [PMID 15564746]; HNF4A [PMID 9792714]; TAF1 (IP) [PMID 16713569]